Type: synthetic organic, approved drug

Targets:
epidermal growth factor receptor [EGFR] (inhibitor, inhibition; pKd 9.6; human; PMID 22037378)
epidermal growth factor receptor [EGFR] (inhibitor, inhibition; pIC50 8.0-9.3; human; PMID 20550212, 18408761)
epidermal growth factor receptor [EGFR] (inhibitor, inhibition; pIC50 7.8; human; WT EGFR; PMID 24893891)
epidermal growth factor receptor [EGFR] (inhibitor, inhibition; pIC50 9.2; human; ex19del EGFR; PMID 24893891)
erb-b2 receptor tyrosine kinase 2 [ERBB2] (inhibitor, inhibition; pIC50 7.8; human; PMID 18408761)

Ligand: afatinib